4-(5-benzo(1,3)dioxol-5-yl-4-pyridin-2-yl-1H-imidazol-2-yl)benzamide (part 80 of 119)
Homo sapiens, Comparative Toxicogenomics Database, MeSH C459179

- [NOG protein co-treated with mercuric bromide co-treated with dorsomorphin co-treated with 4-(5-benzo(1,3)dioxol-5-yl-4-pyridin-2-yl-1H-imidazol-2-yl)benzamide] results in increased expression of SHTN1 mRNA (PMID 27188386)
- [NOG protein co-treated with mercuric bromide co-treated with dorsomorphin co-treated with 4-(5-benzo(1,3)dioxol-5-yl-4-pyridin-2-yl-1H-imidazol-2-yl)benzamide] results in increased expression of SIPA1L2 mRNA (PMID 27188386)
- [NOG protein co-treated with mercuric bromide co-treated with dorsomorphin co-treated with 4-(5-benzo(1,3)dioxol-5-yl-4-pyridin-2-yl-1H-imidazol-2-yl)benzamide] results in increased expression of SIX1 mRNA (PMID 27188386)
- [NOG protein co-treated with mercuric bromide co-treated with dorsomorphin co-treated with 4-(5-benzo(1,3)dioxol-5-yl-4-pyridin-2-yl-1H-imidazol-2-yl)benzamide] results in increased expression of SIX6 mRNA (PMID 27188386)
- [NOG protein co-treated with mercuric bromide co-treated with dorsomorphin co-treated with 4-(5-benzo(1,3)dioxol-5-yl-4-pyridin-2-yl-1H-imidazol-2-yl)benzamide] results in increased expression of SLC10A4 mRNA (PMID 27188386)
- [NOG protein co-treated with mercuric bromide co-treated with dorsomorphin co-treated with 4-(5-benzo(1,3)dioxol-5-yl-4-pyridin-2-yl-1H-imidazol-2-yl)benzamide] results in increased expression of SLC1A4 mRNA (PMID 27188386)
- [NOG protein co-treated with mercuric bromide co-treated with dorsomorphin co-treated with 4-(5-benzo(1,3)dioxol-5-yl-4-pyridin-2-yl-1H-imidazol-2-yl)benzamide] results in increased expression of SLC22A15 mRNA (PMID 27188386)
- [NOG protein co-treated with mercuric bromide co-treated with dorsomorphin co-treated with 4-(5-benzo(1,3)dioxol-5-yl-4-pyridin-2-yl-1H-imidazol-2-yl)benzamide] results in increased expression of SLC27A2 mRNA (PMID 27188386)
- [NOG protein co-treated with mercuric bromide co-treated with dorsomorphin co-treated with 4-(5-benzo(1,3)dioxol-5-yl-4-pyridin-2-yl-1H-imidazol-2-yl)benzamide] results in increased expression of SLC2A3 mRNA (PMID 27188386)
- [NOG protein co-treated with mercuric bromide co-treated with dorsomorphin co-treated with 4-(5-benzo(1,3)dioxol-5-yl-4-pyridin-2-yl-1H-imidazol-2-yl)benzamide] results in increased expression of SLC30A1 mRNA (PMID 27188386)
- [NOG protein co-treated with mercuric bromide co-treated with dorsomorphin co-treated with 4-(5-benzo(1,3)dioxol-5-yl-4-pyridin-2-yl-1H-imidazol-2-yl)benzamide] results in increased expression of SLC35G2 mRNA (PMID 27188386)
- [NOG protein co-treated with mercuric bromide co-treated with dorsomorphin co-treated with 4-(5-benzo(1,3)dioxol-5-yl-4-pyridin-2-yl-1H-imidazol-2-yl)benzamide] results in increased expression of SLC38A6 mRNA (PMID 27188386)
- [NOG protein co-treated with mercuric bromide co-treated with dorsomorphin co-treated with 4-(5-benzo(1,3)dioxol-5-yl-4-pyridin-2-yl-1H-imidazol-2-yl)benzamide] results in increased expression of SLC39A8 mRNA (PMID 27188386)
- [NOG protein co-treated with mercuric bromide co-treated with dorsomorphin co-treated with 4-(5-benzo(1,3)dioxol-5-yl-4-pyridin-2-yl-1H-imidazol-2-yl)benzamide] results in increased expression of SLC3A2 mRNA (PMID 27188386)
- [NOG protein co-treated with mercuric bromide co-treated with dorsomorphin co-treated with 4-(5-benzo(1,3)dioxol-5-yl-4-pyridin-2-yl-1H-imidazol-2-yl)benzamide] results in increased expression of SLC40A1 mRNA (PMID 27188386)
- [NOG protein co-treated with mercuric bromide co-treated with dorsomorphin co-treated with 4-(5-benzo(1,3)dioxol-5-yl-4-pyridin-2-yl-1H-imidazol-2-yl)benzamide] results in increased expression of SLC44A3 mRNA (PMID 27188386)
- [NOG protein co-treated with mercuric bromide co-treated with dorsomorphin co-treated with 4-(5-benzo(1,3)dioxol-5-yl-4-pyridin-2-yl-1H-imidazol-2-yl)benzamide] results in increased expression of SLC7A11 mRNA (PMID 27188386)
- [NOG protein co-treated with mercuric bromide co-treated with dorsomorphin co-treated with 4-(5-benzo(1,3)dioxol-5-yl-4-pyridin-2-yl-1H-imidazol-2-yl)benzamide] results in increased expression of SLC7A2 mRNA (PMID 27188386)
- [NOG protein co-treated with mercuric bromide co-treated with dorsomorphin co-treated with 4-(5-benzo(1,3)dioxol-5-yl-4-pyridin-2-yl-1H-imidazol-2-yl)benzamide] results in increased expression of SLC7A5 mRNA (PMID 27188386)
- [NOG protein co-treated with mercuric bromide co-treated with dorsomorphin co-treated with 4-(5-benzo(1,3)dioxol-5-yl-4-pyridin-2-yl-1H-imidazol-2-yl)benzamide] results in increased expression of SLC7A7 mRNA (PMID 27188386)
- [NOG protein co-treated with mercuric bromide co-treated with dorsomorphin co-treated with 4-(5-benzo(1,3)dioxol-5-yl-4-pyridin-2-yl-1H-imidazol-2-yl)benzamide] results in increased expression of SLCO4C1 mRNA (PMID 27188386)
- [NOG protein co-treated with mercuric bromide co-treated with dorsomorphin co-treated with 4-(5-benzo(1,3)dioxol-5-yl-4-pyridin-2-yl-1H-imidazol-2-yl)benzamide] results in increased expression of SLFN12 mRNA (PMID 27188386)
- [NOG protein co-treated with mercuric bromide co-treated with dorsomorphin co-treated with 4-(5-benzo(1,3)dioxol-5-yl-4-pyridin-2-yl-1H-imidazol-2-yl)benzamide] results in increased expression of SLIT2 mRNA (PMID 27188386)
- [NOG protein co-treated with mercuric bromide co-treated with dorsomorphin co-treated with 4-(5-benzo(1,3)dioxol-5-yl-4-pyridin-2-yl-1H-imidazol-2-yl)benzamide] results in increased expression of SLIT3 mRNA (PMID 27188386)
- [NOG protein co-treated with mercuric bromide co-treated with dorsomorphin co-treated with 4-(5-benzo(1,3)dioxol-5-yl-4-pyridin-2-yl-1H-imidazol-2-yl)benzamide] results in increased expression of SMARCA2 mRNA (PMID 27188386)
- [NOG protein co-treated with mercuric bromide co-treated with dorsomorphin co-treated with 4-(5-benzo(1,3)dioxol-5-yl-4-pyridin-2-yl-1H-imidazol-2-yl)benzamide] results in increased expression of SMOC2 mRNA (PMID 27188386)
- [NOG protein co-treated with mercuric bromide co-treated with dorsomorphin co-treated with 4-(5-benzo(1,3)dioxol-5-yl-4-pyridin-2-yl-1H-imidazol-2-yl)benzamide] results in increased expression of SMPDL3A mRNA (PMID 27188386)
- [NOG protein co-treated with mercuric bromide co-treated with dorsomorphin co-treated with 4-(5-benzo(1,3)dioxol-5-yl-4-pyridin-2-yl-1H-imidazol-2-yl)benzamide] results in increased expression of SNAI2 mRNA (PMID 27188386)
- [NOG protein co-treated with mercuric bromide co-treated with dorsomorphin co-treated with 4-(5-benzo(1,3)dioxol-5-yl-4-pyridin-2-yl-1H-imidazol-2-yl)benzamide] results in increased expression of SOCS2 mRNA (PMID 27188386)
- [NOG protein co-treated with mercuric bromide co-treated with dorsomorphin co-treated with 4-(5-benzo(1,3)dioxol-5-yl-4-pyridin-2-yl-1H-imidazol-2-yl)benzamide] results in increased expression of SOST mRNA (PMID 27188386)
- [NOG protein co-treated with mercuric bromide co-treated with dorsomorphin co-treated with 4-(5-benzo(1,3)dioxol-5-yl-4-pyridin-2-yl-1H-imidazol-2-yl)benzamide] results in increased expression of SPAG1 mRNA (PMID 27188386)
- [NOG protein co-treated with mercuric bromide co-treated with dorsomorphin co-treated with 4-(5-benzo(1,3)dioxol-5-yl-4-pyridin-2-yl-1H-imidazol-2-yl)benzamide] results in increased expression of SPANXC mRNA (PMID 27188386)
- [NOG protein co-treated with mercuric bromide co-treated with dorsomorphin co-treated with 4-(5-benzo(1,3)dioxol-5-yl-4-pyridin-2-yl-1H-imidazol-2-yl)benzamide] results in increased expression of SPP1 mRNA (PMID 27188386)
- [NOG protein co-treated with mercuric bromide co-treated with dorsomorphin co-treated with 4-(5-benzo(1,3)dioxol-5-yl-4-pyridin-2-yl-1H-imidazol-2-yl)benzamide] results in increased expression of SPRY4 mRNA (PMID 27188386)
- [NOG protein co-treated with mercuric bromide co-treated with dorsomorphin co-treated with 4-(5-benzo(1,3)dioxol-5-yl-4-pyridin-2-yl-1H-imidazol-2-yl)benzamide] results in increased expression of SPSB4 mRNA (PMID 27188386)
- [NOG protein co-treated with mercuric bromide co-treated with dorsomorphin co-treated with 4-(5-benzo(1,3)dioxol-5-yl-4-pyridin-2-yl-1H-imidazol-2-yl)benzamide] results in increased expression of SPTLC3 mRNA (PMID 27188386)
- [NOG protein co-treated with mercuric bromide co-treated with dorsomorphin co-treated with 4-(5-benzo(1,3)dioxol-5-yl-4-pyridin-2-yl-1H-imidazol-2-yl)benzamide] results in increased expression of SQSTM1 mRNA (PMID 27188386)
- [NOG protein co-treated with mercuric bromide co-treated with dorsomorphin co-treated with 4-(5-benzo(1,3)dioxol-5-yl-4-pyridin-2-yl-1H-imidazol-2-yl)benzamide] results in increased expression of SRXN1 mRNA (PMID 27188386)
- [NOG protein co-treated with mercuric bromide co-treated with dorsomorphin co-treated with 4-(5-benzo(1,3)dioxol-5-yl-4-pyridin-2-yl-1H-imidazol-2-yl)benzamide] results in increased expression of SST mRNA (PMID 27188386)
- [NOG protein co-treated with mercuric bromide co-treated with dorsomorphin co-treated with 4-(5-benzo(1,3)dioxol-5-yl-4-pyridin-2-yl-1H-imidazol-2-yl)benzamide] results in increased expression of ST14 mRNA (PMID 27188386)
- [NOG protein co-treated with mercuric bromide co-treated with dorsomorphin co-treated with 4-(5-benzo(1,3)dioxol-5-yl-4-pyridin-2-yl-1H-imidazol-2-yl)benzamide] results in increased expression of ST8SIA4 mRNA (PMID 27188386)
- [NOG protein co-treated with mercuric bromide co-treated with dorsomorphin co-treated with 4-(5-benzo(1,3)dioxol-5-yl-4-pyridin-2-yl-1H-imidazol-2-yl)benzamide] results in increased expression of STAM2 mRNA (PMID 27188386)
- [NOG protein co-treated with mercuric bromide co-treated with dorsomorphin co-treated with 4-(5-benzo(1,3)dioxol-5-yl-4-pyridin-2-yl-1H-imidazol-2-yl)benzamide] results in increased expression of STC2 mRNA (PMID 27188386)
- [NOG protein co-treated with mercuric bromide co-treated with dorsomorphin co-treated with 4-(5-benzo(1,3)dioxol-5-yl-4-pyridin-2-yl-1H-imidazol-2-yl)benzamide] results in increased expression of STEAP1 mRNA (PMID 27188386)
- [NOG protein co-treated with mercuric bromide co-treated with dorsomorphin co-treated with 4-(5-benzo(1,3)dioxol-5-yl-4-pyridin-2-yl-1H-imidazol-2-yl)benzamide] results in increased expression of STK17A mRNA (PMID 27188386)
- [NOG protein co-treated with mercuric bromide co-treated with dorsomorphin co-treated with 4-(5-benzo(1,3)dioxol-5-yl-4-pyridin-2-yl-1H-imidazol-2-yl)benzamide] results in increased expression of STS mRNA (PMID 27188386)
- [NOG protein co-treated with mercuric bromide co-treated with dorsomorphin co-treated with 4-(5-benzo(1,3)dioxol-5-yl-4-pyridin-2-yl-1H-imidazol-2-yl)benzamide] results in increased expression of STX3 mRNA (PMID 27188386)
- [NOG protein co-treated with mercuric bromide co-treated with dorsomorphin co-treated with 4-(5-benzo(1,3)dioxol-5-yl-4-pyridin-2-yl-1H-imidazol-2-yl)benzamide] results in increased expression of STYK1 mRNA (PMID 27188386)
- [NOG protein co-treated with mercuric bromide co-treated with dorsomorphin co-treated with 4-(5-benzo(1,3)dioxol-5-yl-4-pyridin-2-yl-1H-imidazol-2-yl)benzamide] results in increased expression of SULF2 mRNA (PMID 27188386)
- [NOG protein co-treated with mercuric bromide co-treated with dorsomorphin co-treated with 4-(5-benzo(1,3)dioxol-5-yl-4-pyridin-2-yl-1H-imidazol-2-yl)benzamide] results in increased expression of SULT1A1 mRNA (PMID 27188386)
- [NOG protein co-treated with mercuric bromide co-treated with dorsomorphin co-treated with 4-(5-benzo(1,3)dioxol-5-yl-4-pyridin-2-yl-1H-imidazol-2-yl)benzamide] results in increased expression of SULT1A2 mRNA (PMID 27188386)
- [NOG protein co-treated with mercuric bromide co-treated with dorsomorphin co-treated with 4-(5-benzo(1,3)dioxol-5-yl-4-pyridin-2-yl-1H-imidazol-2-yl)benzamide] results in increased expression of SYBU mRNA (PMID 27188386)
- [NOG protein co-treated with mercuric bromide co-treated with dorsomorphin co-treated with 4-(5-benzo(1,3)dioxol-5-yl-4-pyridin-2-yl-1H-imidazol-2-yl)benzamide] results in increased expression of SYNE1 mRNA (PMID 27188386)
- [NOG protein co-treated with mercuric bromide co-treated with dorsomorphin co-treated with 4-(5-benzo(1,3)dioxol-5-yl-4-pyridin-2-yl-1H-imidazol-2-yl)benzamide] results in increased expression of SYNJ2 mRNA (PMID 27188386)
- [NOG protein co-treated with mercuric bromide co-treated with dorsomorphin co-treated with 4-(5-benzo(1,3)dioxol-5-yl-4-pyridin-2-yl-1H-imidazol-2-yl)benzamide] results in increased expression of SYNPR mRNA (PMID 27188386)
- [NOG protein co-treated with mercuric bromide co-treated with dorsomorphin co-treated with 4-(5-benzo(1,3)dioxol-5-yl-4-pyridin-2-yl-1H-imidazol-2-yl)benzamide] results in increased expression of TAC1 mRNA (PMID 27188386)
- [NOG protein co-treated with mercuric bromide co-treated with dorsomorphin co-treated with 4-(5-benzo(1,3)dioxol-5-yl-4-pyridin-2-yl-1H-imidazol-2-yl)benzamide] results in increased expression of TACC1 mRNA (PMID 27188386)
- [NOG protein co-treated with mercuric bromide co-treated with dorsomorphin co-treated with 4-(5-benzo(1,3)dioxol-5-yl-4-pyridin-2-yl-1H-imidazol-2-yl)benzamide] results in increased expression of TACSTD2 mRNA (PMID 27188386)
- [NOG protein co-treated with mercuric bromide co-treated with dorsomorphin co-treated with 4-(5-benzo(1,3)dioxol-5-yl-4-pyridin-2-yl-1H-imidazol-2-yl)benzamide] results in increased expression of TAFA2 mRNA (PMID 27188386)
- [NOG protein co-treated with mercuric bromide co-treated with dorsomorphin co-treated with 4-(5-benzo(1,3)dioxol-5-yl-4-pyridin-2-yl-1H-imidazol-2-yl)benzamide] results in increased expression of TANC1 mRNA (PMID 27188386)
- [NOG protein co-treated with mercuric bromide co-treated with dorsomorphin co-treated with 4-(5-benzo(1,3)dioxol-5-yl-4-pyridin-2-yl-1H-imidazol-2-yl)benzamide] results in increased expression of TC2N mRNA (PMID 27188386)
- [NOG protein co-treated with mercuric bromide co-treated with dorsomorphin co-treated with 4-(5-benzo(1,3)dioxol-5-yl-4-pyridin-2-yl-1H-imidazol-2-yl)benzamide] results in increased expression of TDRP mRNA (PMID 27188386)
- [NOG protein co-treated with mercuric bromide co-treated with dorsomorphin co-treated with 4-(5-benzo(1,3)dioxol-5-yl-4-pyridin-2-yl-1H-imidazol-2-yl)benzamide] results in increased expression of TENT5C mRNA (PMID 27188386)
- [NOG protein co-treated with mercuric bromide co-treated with dorsomorphin co-treated with 4-(5-benzo(1,3)dioxol-5-yl-4-pyridin-2-yl-1H-imidazol-2-yl)benzamide] results in increased expression of TES mRNA (PMID 27188386)
- [NOG protein co-treated with mercuric bromide co-treated with dorsomorphin co-treated with 4-(5-benzo(1,3)dioxol-5-yl-4-pyridin-2-yl-1H-imidazol-2-yl)benzamide] results in increased expression of TEX19 mRNA (PMID 27188386)
- [NOG protein co-treated with mercuric bromide co-treated with dorsomorphin co-treated with 4-(5-benzo(1,3)dioxol-5-yl-4-pyridin-2-yl-1H-imidazol-2-yl)benzamide] results in increased expression of TFAP2A mRNA (PMID 27188386)
- [NOG protein co-treated with mercuric bromide co-treated with dorsomorphin co-treated with 4-(5-benzo(1,3)dioxol-5-yl-4-pyridin-2-yl-1H-imidazol-2-yl)benzamide] results in increased expression of TFAP2B mRNA (PMID 27188386)
- [NOG protein co-treated with mercuric bromide co-treated with dorsomorphin co-treated with 4-(5-benzo(1,3)dioxol-5-yl-4-pyridin-2-yl-1H-imidazol-2-yl)benzamide] results in increased expression of TFAP2C mRNA (PMID 27188386)
- [NOG protein co-treated with mercuric bromide co-treated with dorsomorphin co-treated with 4-(5-benzo(1,3)dioxol-5-yl-4-pyridin-2-yl-1H-imidazol-2-yl)benzamide] results in increased expression of TFE3 mRNA (PMID 27188386)
- [NOG protein co-treated with mercuric bromide co-treated with dorsomorphin co-treated with 4-(5-benzo(1,3)dioxol-5-yl-4-pyridin-2-yl-1H-imidazol-2-yl)benzamide] results in increased expression of TFPI2 mRNA (PMID 27188386)
- [NOG protein co-treated with mercuric bromide co-treated with dorsomorphin co-treated with 4-(5-benzo(1,3)dioxol-5-yl-4-pyridin-2-yl-1H-imidazol-2-yl)benzamide] results in increased expression of TFPI mRNA (PMID 27188386)
- [NOG protein co-treated with mercuric bromide co-treated with dorsomorphin co-treated with 4-(5-benzo(1,3)dioxol-5-yl-4-pyridin-2-yl-1H-imidazol-2-yl)benzamide] results in increased expression of TGFB1I1 mRNA (PMID 27188386)
- [NOG protein co-treated with mercuric bromide co-treated with dorsomorphin co-treated with 4-(5-benzo(1,3)dioxol-5-yl-4-pyridin-2-yl-1H-imidazol-2-yl)benzamide] results in increased expression of THBS1 mRNA (PMID 27188386)
- [NOG protein co-treated with mercuric bromide co-treated with dorsomorphin co-treated with 4-(5-benzo(1,3)dioxol-5-yl-4-pyridin-2-yl-1H-imidazol-2-yl)benzamide] results in increased expression of THSD7A mRNA (PMID 27188386)
- [NOG protein co-treated with mercuric bromide co-treated with dorsomorphin co-treated with 4-(5-benzo(1,3)dioxol-5-yl-4-pyridin-2-yl-1H-imidazol-2-yl)benzamide] results in increased expression of THUMPD3 mRNA (PMID 27188386)
- [NOG protein co-treated with mercuric bromide co-treated with dorsomorphin co-treated with 4-(5-benzo(1,3)dioxol-5-yl-4-pyridin-2-yl-1H-imidazol-2-yl)benzamide] results in increased expression of TJP2 mRNA (PMID 27188386)
- [NOG protein co-treated with mercuric bromide co-treated with dorsomorphin co-treated with 4-(5-benzo(1,3)dioxol-5-yl-4-pyridin-2-yl-1H-imidazol-2-yl)benzamide] results in increased expression of TKT mRNA (PMID 27188386)
- [NOG protein co-treated with mercuric bromide co-treated with dorsomorphin co-treated with 4-(5-benzo(1,3)dioxol-5-yl-4-pyridin-2-yl-1H-imidazol-2-yl)benzamide] results in increased expression of TM4SF18 mRNA (PMID 27188386)
- [NOG protein co-treated with mercuric bromide co-treated with dorsomorphin co-treated with 4-(5-benzo(1,3)dioxol-5-yl-4-pyridin-2-yl-1H-imidazol-2-yl)benzamide] results in increased expression of TMEM144 mRNA (PMID 27188386)
- [NOG protein co-treated with mercuric bromide co-treated with dorsomorphin co-treated with 4-(5-benzo(1,3)dioxol-5-yl-4-pyridin-2-yl-1H-imidazol-2-yl)benzamide] results in increased expression of TMEM154 mRNA (PMID 27188386)
- [NOG protein co-treated with mercuric bromide co-treated with dorsomorphin co-treated with 4-(5-benzo(1,3)dioxol-5-yl-4-pyridin-2-yl-1H-imidazol-2-yl)benzamide] results in increased expression of TMEM30B mRNA (PMID 27188386)
- [NOG protein co-treated with mercuric bromide co-treated with dorsomorphin co-treated with 4-(5-benzo(1,3)dioxol-5-yl-4-pyridin-2-yl-1H-imidazol-2-yl)benzamide] results in increased expression of TMEM37 mRNA (PMID 27188386)
- [NOG protein co-treated with mercuric bromide co-treated with dorsomorphin co-treated with 4-(5-benzo(1,3)dioxol-5-yl-4-pyridin-2-yl-1H-imidazol-2-yl)benzamide] results in increased expression of TMEM40 mRNA (PMID 27188386)
- [NOG protein co-treated with mercuric bromide co-treated with dorsomorphin co-treated with 4-(5-benzo(1,3)dioxol-5-yl-4-pyridin-2-yl-1H-imidazol-2-yl)benzamide] results in increased expression of TMEM63A mRNA (PMID 27188386)
- [NOG protein co-treated with mercuric bromide co-treated with dorsomorphin co-treated with 4-(5-benzo(1,3)dioxol-5-yl-4-pyridin-2-yl-1H-imidazol-2-yl)benzamide] results in increased expression of TMPRSS13 mRNA (PMID 27188386)
- [NOG protein co-treated with mercuric bromide co-treated with dorsomorphin co-treated with 4-(5-benzo(1,3)dioxol-5-yl-4-pyridin-2-yl-1H-imidazol-2-yl)benzamide] results in increased expression of TMT1A mRNA (PMID 27188386)
- [NOG protein co-treated with mercuric bromide co-treated with dorsomorphin co-treated with 4-(5-benzo(1,3)dioxol-5-yl-4-pyridin-2-yl-1H-imidazol-2-yl)benzamide] results in increased expression of TMTC3 mRNA (PMID 27188386)
- [NOG protein co-treated with mercuric bromide co-treated with dorsomorphin co-treated with 4-(5-benzo(1,3)dioxol-5-yl-4-pyridin-2-yl-1H-imidazol-2-yl)benzamide] results in increased expression of TNFAIP6 mRNA (PMID 27188386)
- [NOG protein co-treated with mercuric bromide co-treated with dorsomorphin co-treated with 4-(5-benzo(1,3)dioxol-5-yl-4-pyridin-2-yl-1H-imidazol-2-yl)benzamide] results in increased expression of TNFRSF10A mRNA (PMID 27188386)
- [NOG protein co-treated with mercuric bromide co-treated with dorsomorphin co-treated with 4-(5-benzo(1,3)dioxol-5-yl-4-pyridin-2-yl-1H-imidazol-2-yl)benzamide] results in increased expression of TNFRSF10C mRNA (PMID 27188386)
- [NOG protein co-treated with mercuric bromide co-treated with dorsomorphin co-treated with 4-(5-benzo(1,3)dioxol-5-yl-4-pyridin-2-yl-1H-imidazol-2-yl)benzamide] results in increased expression of TNFRSF10D mRNA (PMID 27188386)
- [NOG protein co-treated with mercuric bromide co-treated with dorsomorphin co-treated with 4-(5-benzo(1,3)dioxol-5-yl-4-pyridin-2-yl-1H-imidazol-2-yl)benzamide] results in increased expression of TNFRSF21 mRNA (PMID 27188386)
- [NOG protein co-treated with mercuric bromide co-treated with dorsomorphin co-treated with 4-(5-benzo(1,3)dioxol-5-yl-4-pyridin-2-yl-1H-imidazol-2-yl)benzamide] results in increased expression of TNFSF9 mRNA (PMID 27188386)
- [NOG protein co-treated with mercuric bromide co-treated with dorsomorphin co-treated with 4-(5-benzo(1,3)dioxol-5-yl-4-pyridin-2-yl-1H-imidazol-2-yl)benzamide] results in increased expression of TNIK mRNA (PMID 27188386)
- [NOG protein co-treated with mercuric bromide co-treated with dorsomorphin co-treated with 4-(5-benzo(1,3)dioxol-5-yl-4-pyridin-2-yl-1H-imidazol-2-yl)benzamide] results in increased expression of TOX mRNA (PMID 27188386)
- [NOG protein co-treated with mercuric bromide co-treated with dorsomorphin co-treated with 4-(5-benzo(1,3)dioxol-5-yl-4-pyridin-2-yl-1H-imidazol-2-yl)benzamide] results in increased expression of TPD52L1 mRNA (PMID 27188386)
- [NOG protein co-treated with mercuric bromide co-treated with dorsomorphin co-treated with 4-(5-benzo(1,3)dioxol-5-yl-4-pyridin-2-yl-1H-imidazol-2-yl)benzamide] results in increased expression of TRBC1 mRNA (PMID 27188386)
- [NOG protein co-treated with mercuric bromide co-treated with dorsomorphin co-treated with 4-(5-benzo(1,3)dioxol-5-yl-4-pyridin-2-yl-1H-imidazol-2-yl)benzamide] results in increased expression of TRIB3 mRNA (PMID 27188386)
- [NOG protein co-treated with mercuric bromide co-treated with dorsomorphin co-treated with 4-(5-benzo(1,3)dioxol-5-yl-4-pyridin-2-yl-1H-imidazol-2-yl)benzamide] results in increased expression of TRIM38 mRNA (PMID 27188386)
- [NOG protein co-treated with mercuric bromide co-treated with dorsomorphin co-treated with 4-(5-benzo(1,3)dioxol-5-yl-4-pyridin-2-yl-1H-imidazol-2-yl)benzamide] results in increased expression of TRPS1 mRNA (PMID 27188386)
- [NOG protein co-treated with mercuric bromide co-treated with dorsomorphin co-treated with 4-(5-benzo(1,3)dioxol-5-yl-4-pyridin-2-yl-1H-imidazol-2-yl)benzamide] results in increased expression of TTC39C mRNA (PMID 27188386)
- [NOG protein co-treated with mercuric bromide co-treated with dorsomorphin co-treated with 4-(5-benzo(1,3)dioxol-5-yl-4-pyridin-2-yl-1H-imidazol-2-yl)benzamide] results in increased expression of TTR mRNA (PMID 27188386)
- [NOG protein co-treated with mercuric bromide co-treated with dorsomorphin co-treated with 4-(5-benzo(1,3)dioxol-5-yl-4-pyridin-2-yl-1H-imidazol-2-yl)benzamide] results in increased expression of TWIST1 mRNA (PMID 27188386)
- [NOG protein co-treated with mercuric bromide co-treated with dorsomorphin co-treated with 4-(5-benzo(1,3)dioxol-5-yl-4-pyridin-2-yl-1H-imidazol-2-yl)benzamide] results in increased expression of TXNRD1 mRNA (PMID 27188386)
- [NOG protein co-treated with mercuric bromide co-treated with dorsomorphin co-treated with 4-(5-benzo(1,3)dioxol-5-yl-4-pyridin-2-yl-1H-imidazol-2-yl)benzamide] results in increased expression of UCHL1 mRNA (PMID 27188386)
- [NOG protein co-treated with mercuric bromide co-treated with dorsomorphin co-treated with 4-(5-benzo(1,3)dioxol-5-yl-4-pyridin-2-yl-1H-imidazol-2-yl)benzamide] results in increased expression of UNKL mRNA (PMID 27188386)
- [NOG protein co-treated with mercuric bromide co-treated with dorsomorphin co-treated with 4-(5-benzo(1,3)dioxol-5-yl-4-pyridin-2-yl-1H-imidazol-2-yl)benzamide] results in increased expression of USP28 mRNA (PMID 27188386)
- [NOG protein co-treated with mercuric bromide co-treated with dorsomorphin co-treated with 4-(5-benzo(1,3)dioxol-5-yl-4-pyridin-2-yl-1H-imidazol-2-yl)benzamide] results in increased expression of USP43 mRNA (PMID 27188386)
- [NOG protein co-treated with mercuric bromide co-treated with dorsomorphin co-treated with 4-(5-benzo(1,3)dioxol-5-yl-4-pyridin-2-yl-1H-imidazol-2-yl)benzamide] results in increased expression of VAMP7 mRNA (PMID 27188386)
- [NOG protein co-treated with mercuric bromide co-treated with dorsomorphin co-treated with 4-(5-benzo(1,3)dioxol-5-yl-4-pyridin-2-yl-1H-imidazol-2-yl)benzamide] results in increased expression of VAMP8 mRNA (PMID 27188386)
- [NOG protein co-treated with mercuric bromide co-treated with dorsomorphin co-treated with 4-(5-benzo(1,3)dioxol-5-yl-4-pyridin-2-yl-1H-imidazol-2-yl)benzamide] results in increased expression of VEGFA mRNA (PMID 27188386)
- [NOG protein co-treated with mercuric bromide co-treated with dorsomorphin co-treated with 4-(5-benzo(1,3)dioxol-5-yl-4-pyridin-2-yl-1H-imidazol-2-yl)benzamide] results in increased expression of VGLL1 mRNA (PMID 27188386)
- [NOG protein co-treated with mercuric bromide co-treated with dorsomorphin co-treated with 4-(5-benzo(1,3)dioxol-5-yl-4-pyridin-2-yl-1H-imidazol-2-yl)benzamide] results in increased expression of VGLL3 mRNA (PMID 27188386)
- [NOG protein co-treated with mercuric bromide co-treated with dorsomorphin co-treated with 4-(5-benzo(1,3)dioxol-5-yl-4-pyridin-2-yl-1H-imidazol-2-yl)benzamide] results in increased expression of VHRT mRNA (PMID 27188386)
- [NOG protein co-treated with mercuric bromide co-treated with dorsomorphin co-treated with 4-(5-benzo(1,3)dioxol-5-yl-4-pyridin-2-yl-1H-imidazol-2-yl)benzamide] results in increased expression of WFDC21P mRNA (PMID 27188386)
- [NOG protein co-treated with mercuric bromide co-treated with dorsomorphin co-treated with 4-(5-benzo(1,3)dioxol-5-yl-4-pyridin-2-yl-1H-imidazol-2-yl)benzamide] results in increased expression of WFDC2 mRNA (PMID 27188386)
- [NOG protein co-treated with mercuric bromide co-treated with dorsomorphin co-treated with 4-(5-benzo(1,3)dioxol-5-yl-4-pyridin-2-yl-1H-imidazol-2-yl)benzamide] results in increased expression of WNT5A mRNA (PMID 27188386)
- [NOG protein co-treated with mercuric bromide co-treated with dorsomorphin co-treated with 4-(5-benzo(1,3)dioxol-5-yl-4-pyridin-2-yl-1H-imidazol-2-yl)benzamide] results in increased expression of WNT6 mRNA (PMID 27188386)
- [NOG protein co-treated with mercuric bromide co-treated with dorsomorphin co-treated with 4-(5-benzo(1,3)dioxol-5-yl-4-pyridin-2-yl-1H-imidazol-2-yl)benzamide] results in increased expression of WWTR1 mRNA (PMID 27188386)
- [NOG protein co-treated with mercuric bromide co-treated with dorsomorphin co-treated with 4-(5-benzo(1,3)dioxol-5-yl-4-pyridin-2-yl-1H-imidazol-2-yl)benzamide] results in increased expression of XAGE2 mRNA (PMID 27188386)
- [NOG protein co-treated with mercuric bromide co-treated with dorsomorphin co-treated with 4-(5-benzo(1,3)dioxol-5-yl-4-pyridin-2-yl-1H-imidazol-2-yl)benzamide] results in increased expression of YARS1 mRNA (PMID 27188386)
- [NOG protein co-treated with mercuric bromide co-treated with dorsomorphin co-treated with 4-(5-benzo(1,3)dioxol-5-yl-4-pyridin-2-yl-1H-imidazol-2-yl)benzamide] results in increased expression of ZDHHC13 mRNA (PMID 27188386)
- [NOG protein co-treated with mercuric bromide co-treated with dorsomorphin co-treated with 4-(5-benzo(1,3)dioxol-5-yl-4-pyridin-2-yl-1H-imidazol-2-yl)benzamide] results in increased expression of ZFP36 mRNA (PMID 27188386)
- [NOG protein co-treated with mercuric bromide co-treated with dorsomorphin co-treated with 4-(5-benzo(1,3)dioxol-5-yl-4-pyridin-2-yl-1H-imidazol-2-yl)benzamide] results in increased expression of ZMAT3 mRNA (PMID 27188386)
- [NOG protein co-treated with mercuric bromide co-treated with dorsomorphin co-treated with 4-(5-benzo(1,3)dioxol-5-yl-4-pyridin-2-yl-1H-imidazol-2-yl)benzamide] results in increased expression of ZNF750 mRNA (PMID 27188386)
- [NOG protein co-treated with Mercuric Chloride co-treated with dorsomorphin co-treated with 4-(5-benzo(1,3)dioxol-5-yl-4-pyridin-2-yl-1H-imidazol-2-yl)benzamide] results in decreased expression of SPATA6L mRNA (PMID 27188386)
- [NOG protein co-treated with Mercuric Chloride co-treated with dorsomorphin co-treated with 4-(5-benzo(1,3)dioxol-5-yl-4-pyridin-2-yl-1H-imidazol-2-yl)benzamide] results in decreased expression of TPSG1 mRNA (PMID 27188386)
- [NOG protein co-treated with Mercuric Chloride co-treated with dorsomorphin co-treated with 4-(5-benzo(1,3)dioxol-5-yl-4-pyridin-2-yl-1H-imidazol-2-yl)benzamide] results in increased expression of NQO1 mRNA (PMID 27188386)
- [NOG protein co-treated with Mercuric Chloride co-treated with dorsomorphin co-treated with 4-(5-benzo(1,3)dioxol-5-yl-4-pyridin-2-yl-1H-imidazol-2-yl)benzamide] results in increased expression of PIAS2 mRNA (PMID 27188386)
- [NOG protein co-treated with Mercuric Chloride co-treated with dorsomorphin co-treated with 4-(5-benzo(1,3)dioxol-5-yl-4-pyridin-2-yl-1H-imidazol-2-yl)benzamide] results in increased expression of PIR mRNA (PMID 27188386)
- [NOG protein co-treated with Mercuric Chloride co-treated with dorsomorphin co-treated with 4-(5-benzo(1,3)dioxol-5-yl-4-pyridin-2-yl-1H-imidazol-2-yl)benzamide] results in increased expression of RNF32 mRNA (PMID 27188386)
- [NOG protein co-treated with Mercuric Chloride co-treated with dorsomorphin co-treated with 4-(5-benzo(1,3)dioxol-5-yl-4-pyridin-2-yl-1H-imidazol-2-yl)benzamide] results in increased expression of SFXN5 mRNA (PMID 27188386)
